One subsystem of Published model iRS1563, a genome-scale metabolic model of Zea mays: 5 reactions and 5 genes.
The model file names no subsystems; reactions are grouped by the subsystem or pathway that their identifiers have in BiGG, VMH, KEGG or MetaCyc, so a group may be only a fragment of its pathway.

- H2O + S-Formylglutathione ⇌ Glutathione + Formate + H+ in the cytoplasm. S-Formylglutathione hydrolase, encoded by LOC103634830.
- NADP+ + Formate ⇌ NADPH + CO2 in the cytoplasm. formate:NADP+ oxidoreductase, encoded by LOC100304279.
- ATP + D-Fructose 6-phosphate ⇌ ADP + 2 H+ + D-Fructose 1,6-bisphosphate in the cytoplasm. ATP:D-fructose-6-phosphate 1-phosphotransferase, encoded by LOC100274307.
- Glycerone phosphate + D-Glyceraldehyde 3-phosphate → D-Fructose 1,6-bisphosphate in the plastid. D-fructose-1,6-bisphosphate D-glyceraldehyde-3-phosphate-lyase (glycerone-phosphate-forming), encoded by LOC100283462.
- H2O + D-Fructose 1,6-bisphosphate → Orthophosphate + D-Fructose 6-phosphate in the plastid. D-Fructose-1,6-bisphosphate 1-phosphohydrolase, encoded by LOC100279878.

Genes: LOC100304279, LOC103634830, LOC100274307, LOC100279878, LOC100283462

Subsystem: Methane metabolism